choriolysin H
KEGG ortholog K18543
Symbol: HCE
EC: 3.4.24.67

Functional classification
- KEGG Orthology (KO) > Brite Hierarchies > Protein families: metabolism > Peptidases and inhibitors
- Enzymes > 3. Hydrolases > 3.4  Acting on peptide bonds (peptidases) > 3.4.24  Metalloendopeptidases > 3.4.24.67  choriolysin H
- Peptidases and inhibitors > Metallo peptidases > Family M12: astacin/adamalysin family

Genes in model organisms
- Danio rerio (zebrafish): he1.2, he1.1, he1.3

References
- Yasumasu S et al. Isolation of cDNAs for LCE and HCE, two constituent proteases of the hatching enzyme of Oryzias latipes, and concurrent expression of their mRNAs during development. Dev Biol 153:250-8 (1992) PMID:1397682
